Participants:
- (3R)-hydroxy-(9Z)-hexadecenoyl-[ACP]: GENERIC:14040; reactive part O-[S-(3R)-hydroxy-(9Z)-hexadecenoylpantetheine-4'-phosphoryl]-L-serine residue (CHEBI:138407)
- (2E,9Z)-hexadecadienoyl-[ACP]: GENERIC:14036; reactive part O-[S-(2E,9Z-hexadecadienoylpantetheine)-4'-phosphoryl]-L-serine residue (CHEBI:138403)
- H2O [water]: CHEBI:15377; formula H2O, charge 0; SMILES O
Reaction SMILES (left to right): *N[C@@H](COP(=O)([O-])OCC(C)(C)[C@@H](O)C(=O)NCCC(=O)NCCSC(=O)C[C@H](O)CCCCC/C=C\CCCCCC)C(*)=O>>*N[C@@H](COP(=O)([O-])OCC(C)(C)[C@@H](O)C(=O)NCCC(=O)NCCSC(=O)/C=C/CCCCC/C=C\CCCCCC)C(*)=O.[H]O[H]
Status: approved, chemically balanced.

Enzymes curated in Swiss-Prot (1 proteins, 1 organisms):
- Escherichia coli (strain K12): fabZ, 3-hydroxyacyl-[acyl-carrier-protein] dehydratase FabZ (P0A6Q6; physiological direction left-to-right; experimental; PMID:8910376)

Literature: PMID:8910376

These participants make up RHEA:54932: (3R)-hydroxy-(9Z)-hexadecenoyl-[ACP] = (2E,9Z)-hexadecadienoyl-[ACP] + H2O
